Pathway: adenosylcobalamin biosynthesis
Organism: Acinetobacter baylyi (strain ATCC 33305 / BD413 / ADP1)

Class: Cofactor biosynthesis

Member: Cobyric acid synthase, gene cobQ (ACIAD1071), UniProt Q43989
  Function: Catalyzes amidations at positions B, D, E, and G on adenosylcobyrinic A,C-diamide. NH(2) groups are provided by glutamine, and one molecule of ATP is hydrogenolyzed for each amidation (By similarity).

Sub-pathway: precorrin-2 from uroporphyrinogen III
Step 1 of 1: Siroheme synthase, gene cysG (ACIAD2934), UniProt Q6F8G6, EC 2.1.1.107, 1.3.1.76, 4.99.1.4
  uroporphyrinogen III + 2 S-adenosyl-L-methionine = precorrin-2 + 2 S-adenosyl-L-homocysteine + H(+) [RHEA:32459]
  precorrin-2 + NAD(+) = sirohydrochlorin + NADH + 2 H(+) [RHEA:15613]
  siroheme + 2 H(+) = sirohydrochlorin + Fe(2+) [RHEA:24360]
  Function: Multifunctional enzyme that catalyzes the SAM-dependent methylations of uroporphyrinogen III at position C-2 and C-7 to form precorrin-2 via precorrin-1. Then it catalyzes the NAD-dependent ring dehydrogenation of precorrin-2 to yield sirohydrochlorin. Finally, it catalyzes the ferrochelation of sirohydrochlorin to yield siroheme.
  Evidence for the pathway: by sequence model

Sub-pathway: sirohydrochlorin from precorrin-2
Step 1 of 1: Siroheme synthase, gene cysG (ACIAD2934), UniProt Q6F8G6, EC 2.1.1.107, 1.3.1.76, 4.99.1.4
  uroporphyrinogen III + 2 S-adenosyl-L-methionine = precorrin-2 + 2 S-adenosyl-L-homocysteine + H(+) [RHEA:32459]
  precorrin-2 + NAD(+) = sirohydrochlorin + NADH + 2 H(+) [RHEA:15613]
  siroheme + 2 H(+) = sirohydrochlorin + Fe(2+) [RHEA:24360]
  Evidence for the pathway: by sequence model
